MMAA
Organism: Homo sapiens
Identifier: Q8IVH4
Protein name: Methylmalonic aciduria type A protein, mitochondrial

Regulation collected from pathway and interaction resources:
1. Binding partners, no direction known: MMAA [HINT, Lit-BM-17; PMID 20876572, 37468522]; MMUT [HINT, HPRD, IntAct, KEGG; PMID 16641088, 20876572, 28497574, 37468522]

Intercellular roles and location: intracellular